Organism: Escherichia coli str. K-12 substr. MG1655
Source: RegPrecise 3
Regulator type: Transcription factor
Regulation mode: repressor
Size: 9 genes in 2 operons
Method: comparative genomics reconstruction; positions are relative to the first gene's start codon

Regulated operons:
Operon ycjU
  Site: CAATGGGACCGCTACCAAAC at -33 (score 5.5)
  ycjU (b1317): Beta-phosphoglucomutase (EC 5.4.2.6)
Operon sucP-ycjN-ycjO-ycjP-ycjQ-ycjR-ycjS-ycjT
  Site: TCATGGGACCGCTACCACGG at -29 (score 6.3)
  sucP (b1309): Putative sucrose phosphorylase (EC 2.4.1.7)
  ycjN (b1310): Sugar ABC transport system, periplasmic binding protein YcjNN
  ycjO (b1311): Sugar ABC transport system, permease protein YcjO
  ycjP (b1312): Sugar ABC transport system, permease protein YcjP
  ycjQ (b1313): Uncharacterized zinc-type alcohol dehydrogenase-like protein YcjQ
  ycjR (b1314): Sugar phosphate isomerases/epimerases family protein YcjR
  ycjS (b1315): Uncharacterized oxidoreductase YcjS
  ycjT (b1316): Uncharacterized glycosyl hydrolase YcjT EC=3.2.1.-

Regulon: YcjW regulon
Biological process: Sugar utilization
Regulator family: LacI
Regulator locus tag: b1320
Regulog: YcjW - Enterobacteriales
